Kinetic measurements of one enzymatic reaction
Rattus norvegicus: vitamin D3 24-hydroxylase (EC 1.14.15.16), Cyp24a1 (Q09128). Source: Isolation and characterization of a cytochrome P-450 from rat kidney mitochondria that catalyzes the 24-hydroxylation of 25-hydroxyvitamin D3 (PMID 2026586).
  forward direction; tissue kidney; rate law Michaelis-Menten; pH 7.7, 37 °C; concentration(NADPH) 0.001 M, kcat 0.1 s^-1, concentration(unknown compound) 4.8e-09 M, concentration(Calcitriol) 6.3e-06 M

Reaction: H+ + NADPH + O2 + Calcitriol <-> H2O + NADP+ + Calcitetrol (SABIO-RK)
MetaNetX Reaction: MNXR131049